Organism: Homo sapiens
Assembly: Heteropentamer

Components:
1. CHRNB2 processed chain (Neuronal acetylcholine receptor subunit beta-2, UniProt P17787-PRO_0000000379)
2. CHRNA2 processed chain (Neuronal acetylcholine receptor subunit alpha-2, UniProt Q15822-PRO_0000000340)

Ligands: nicotine (CHEBI:18723); acetylcholine (CHEBI:15355)
Disease: Susceptibility to nicotine dependence: Long term nicotine use can lead to neural adaptation either through post-translational upregulation of receptors at the plasma membrane, especially the high-affinity alpha4-beta2 type, or desensitisation or permanent inactivation affecting endogenous acetylcholine activation and pre-synaptic dopamine release.; Epilepsy
Rhea reactions: RHEA:34963, RHEA:29463, RHEA:29671
ChEMBL targets: CHEMBL2109236
Evidence: biological system reconstruction evidence based on paralogy evidence used in manual assertion (ECO:0005546)
References: PMID 19481063, PMID 19126755, PMID 22309577, PMID 10353988, PMID 25460185, PMID 10908297

Complex: Neuronal nicotinic acetylcholine receptor complex, alpha2-beta2
Complex Portal accession: CPX-2170
Also called: ionotropic acetylcholine receptor complex; neuronal nicotinic acetylcholine-gated ion channel complex; neuronal nicotinic acetylcholine-gated cation channel complex; neuronal nicotinic acetylcholine-gated receptor complex; neuronal nicotinic acetylcholine-gated receptor-channel complex; neuronal nicotinic cholinergic receptor complex; neuronal acetylcholine receptor; alpha2-beta2

A ligand-gated ion channel receptor complex that is sensitive to endogenous achetylcholine and exogenous nicotinic agents. Ligand binding causes a conformational change of the receptor resulting in the formation of a pore that is permeable to Na+ and/or Ca2+ (inward) and K+ (outward) thereby depolarising the neuron. Mediates fast, short-lived synaptic transmission of neurotransmitters. Mainly found in optic lobe. Upregulated by pro-inflammatory cytokines, like TNF-alpha.

Properties: Pentamer with probable stoichiometry of 2:3 or 3:2. The alpha subunit always supplies the ‘plus’-side of the ligand binding interface and determines ligand affinity whilst any subunit can supply the ‘minus’-binding side which determines ligand selectivity. At least two ligand binding sides are present. Each subunit has four transmembrane domains and the transmembrane domains 2 line the channel influencing channel conductance and ion selectivity. Signal sequences guide cotranslational assembly in the ER membrane. Palmitoylation of cysteine residues during assembly influence cell-specific expression on the plasma membrane. N-linked, NH2-terminal glycosylation is required for insertion into the plasma membrane. Phosphorylation of the cytoplasmic loop regulates assembly, expression and function. MW ~290 kD for pentamer.

Gene Ontology: nicotinic acetylcholine-gated receptor-channel complex (GO:0005892); membrane depolarization (GO:0051899); acetylcholine-gated cation channel activity (GO:0022848); acetylcholine binding (GO:0042166)